D-arabinokinase
EC 2.7.1.54
Class: Transferases > Transferring phosphorus-containing groups > Phosphotransferases with an alcohol group as acceptor
Systematic name: ATP:D-arabinose 5-phosphotransferase
Also called: D-arabinokinase (phosphorylating)

Reaction:
- ATP + D-arabinose = ADP + D-arabinose 5-phosphate

Reactions in KEGG:
- ATP + D-Arabinose <=> ADP + D-Arabinose 5-phosphate (R01573)

Substrates:
- ATP; D-arabinose

Products:
- ADP; D-arabinose 5-phosphate

History:
- EC 2.7.1.54 created 1972

References:
- VOLK WA. Purification and properties of D-arabinokinase from Propionibacterium pentosaceum. J Biol Chem 237:19-23 (1962) PMID:13926593
